Ganglioside GD1c(NeuGc/NeuGc)(t18:0)

SwissLipids class SLM:000758462.
Synonyms: alpha-N-glycoloylneuraminosyl-(2->8)-alpha-N-glycoloylneuraminosyl-(2->3)-beta-D-galactosyl-(1->3)-N-acetyl-beta-D-galactosaminyl-(1->4)-beta-D-galactosyl-(1->4)-beta-D-glucosyl-(1<->1')-ceramide(t18:0)(2-)
Parent class: alpha-N-glycoloylneuraminosyl-(2->8)-alpha-N-glycoloylneuraminosyl-(2->3)-beta-D-galactosyl-(1->3)-N-acetyl-beta-D-galactosaminyl-(1->4)-beta-D-galactosyl-(1->4)-beta-D-glucosyl-(11')-ceramide(2-)
Formula: C67H113N4O42R
SMILES: O[C@H]1[C@H]([C@H](O[C@H]([C@@H]1O)O[C@@H]2[C@H](O[C@@H](OC[C@@H]([C@@H]([C@@H](CCCCCCCCCCCCCC)O)O)NC(=O)*)[C@@H]([C@H]2O)O)CO)CO)O[C@H]3[C@@H]([C@H]([C@@H](O)[C@H](O3)CO)O[C@H]4[C@@H]([C@@H](O[C@]5(O[C@]([C@@H]([C@H](C5)O)NC(CO)=O)([C@@H]([C@H](O[C@]6(O[C@]([C@@H]([C@H](C6)O)NC(CO)=O)([C@@H]([C@@H](CO)O)O)[H])C(=O)[O-])CO)O)[H])C([O-])=O)[C@H]([C@H](O4)CO)O)O)NC(C)=O
ChEBI: CHEBI:142088
Lipid structures in the class: 85